EPB41L2 (Homo sapiens): relations recorded in Comparative Toxicogenomics Database
Pathway Commons computed the links between genes from records about chemicals. Many just mean that two genes share a chemical or a treatment in the cited papers.

EPB41L2 has its expression controlled by FGF2 [PMID 37664457]; NOG [PMID 27188386].
EPB41L2 has its state changed by OGA.
EPB41L2 is affected by 17alpha-ethynylestradiol [PMID 17942748, 18936297]; 17beta-estradiol [PMID 23019147]; 2,3,7,8-tetrachlorodibenzodioxine [PMID 20106945, 21632981, 33387578]; Arsenic Trioxide [PMID 15761015]; Bisphenol B [PMID 34186270]; CGP 52608 [PMID 28238834]; FR900359 [PMID 37730182]; Glyphosate [PMID 17984146]; N(alpha)-methyl-L-tryptophan [PMID 31054353]; Resveratrol [PMID 23557933]; T-2 toxin [PMID 34581912]; Vitamin E [PMID 19244175]; aflatoxin B1 [PMID 27153756]; all-trans-retinoic acid [PMID 33167477]; aristolochic acid A [PMID 33212167]; azathioprine [PMID 22623647]; benzo[a]pyrene [PMID 19770486, 20106945, 21632981, 27901495]; bisphenol A [PMID 19371625, 25181051, 30816183, 30903817, 31675489, 34186270 and 2 more]; caffeine [PMID 35688186]; cisplatin [PMID 21858171, 27392435]; coumarin [PMID 35688186]; coumestrol [PMID 19167446]; cyclophosphamide [PMID 17403535]; cyclosporin A [PMID 25562108]; dicrotophos [PMID 28302478].
EPB41L2 is affected by diethylstilbestrol [PMID 19371625]; dorsomorphin [PMID 27188386]; doxorubicin [PMID 29803840]; enzyme inhibitor [PMID 23301498]; ethyl methanesulfonate [PMID 23649840]; genistein [PMID 19371625, 23019147]; ivermectin [PMID 32959892]; methyl methanesulfonate [PMID 23649840]; methylarsonous acid [PMID 24625837]; piroxicam [PMID 21858171]; ribonucleotide; silicon dioxide [PMID 25351596, 25895662]; tamoxifen [PMID 14699072]; tert-butyl hydroperoxide [PMID 15336504]; trichostatin A [PMID 26272509, 27188386]; triclosan [PMID 30510588]; valproic acid [PMID 25979313, 29154799]; vorinostat [PMID 27188386]; zearalenone [PMID 19371625].
EPB41L2 is in a complex with RORA.